Pathway figure: A) IPA analysis suggests the involvement of signaling by ITAMs (immunoreceptor tyrosine-based activation motifs) in the FcGR pathway at 24h
Paper: Early Induction of NRF2 Antioxidant Pathway by RHBDF2 Mediates Rapid Cutaneous Wound Healing. Vishnu Hosur, et al. Exp Mol Pathol. ;102(2):337-346. PMC5436942, F4
Text mining of the figure suggests these Homo sapiens genes: FGR, PXN, ACTR2, PIK3R2
Text mining of the figure suggests these Mus musculus genes: Fgr, Pxn, Arp, Actr2, Pik3r2, Prkcb, oh

Caption: A) IPA analysis suggests the involvement of signaling by ITAMs (immunoreceptor tyrosine-based activation motifs) in the FcγR pathway at 24h. FcγR2A and FcγR3A are the predominant receptors that activate phagocytosis in monocytes/macrophages (red, upregulation; green, downregulation). B) Fold changes for individual genes showing significant alterations specifically at 24h post-wounding. q≤0.05 compared with Rhbdf2+/+ controls.
